Organism: Homo sapiens

Receptors in cell-cell communication lists:
1. GRIA1 (Glutamate receptor 1): listed by CellPhoneDB v5; Signaling by Glutamate; ligand-receptor
2. GRIA2 (Glutamate receptor 2): listed by CellPhoneDB v5; Signaling by Glutamate; ligand-receptor
3. GRIA3 (Glutamate receptor 3): listed by CellPhoneDB v5; Signaling by Glutamate; ligand-receptor
4. GRIA4 (Glutamate receptor 4): listed by CellPhoneDB v5; Signaling by Glutamate; ligand-receptor
5. GRIK1 (Glutamate receptor ionotropic, kainate 1): listed by CellPhoneDB v5; Signaling by Glutamate; ligand-receptor
6. GRIK1+GRIK4: listed by CellPhoneDB v5; Signaling by Glutamate; ligand-receptor
7. GRIK1+GRIK5: listed by CellPhoneDB v5; Signaling by Glutamate; ligand-receptor
8. GRIK2 (Glutamate receptor ionotropic, kainate 2): listed by CellPhoneDB v5; Signaling by Glutamate; ligand-receptor
9. GRIK2+GRIK4: listed by CellPhoneDB v5; Signaling by Glutamate; ligand-receptor
10. GRIK2+GRIK5: listed by CellPhoneDB v5; Signaling by Glutamate; ligand-receptor
11. GRIK3 (Glutamate receptor ionotropic, kainate 3): listed by CellPhoneDB v5; Signaling by Glutamate; ligand-receptor
12. GRIK3+GRIK4: listed by CellPhoneDB v5; Signaling by Glutamate; ligand-receptor
13. GRIK3+GRIK5: listed by CellPhoneDB v5; Signaling by Glutamate; ligand-receptor
14. GRIN1+GRIN2A: listed by CellPhoneDB v5; Signaling by Glutamate; ligand-receptor
15. GRIN1+GRIN2B: listed by CellPhoneDB v5; Signaling by Glutamate; ligand-receptor
16. GRIN1+GRIN2C: listed by CellPhoneDB v5; Signaling by Glutamate; ligand-receptor
17. GRIN1+GRIN2D: listed by CellPhoneDB v5; Signaling by Glutamate; ligand-receptor
18. GRM1 (Metabotropic glutamate receptor 1): listed by CellPhoneDB v5; Signaling by Glutamate; ligand-receptor
19. GRM2 (Metabotropic glutamate receptor 2): listed by CellPhoneDB v5; Signaling by Glutamate; ligand-receptor
20. GRM3 (Metabotropic glutamate receptor 3): listed by CellPhoneDB v5; Signaling by Glutamate; ligand-receptor
21. GRM4 (Metabotropic glutamate receptor 4): listed by CellPhoneDB v5; Signaling by Glutamate; ligand-receptor
22. GRM5 (Metabotropic glutamate receptor 5): listed by CellPhoneDB v5; Signaling by Glutamate; ligand-receptor
23. GRM6 (Metabotropic glutamate receptor 6): listed by CellPhoneDB v5; Signaling by Glutamate; ligand-receptor
24. GRM7 (Metabotropic glutamate receptor 7): listed by CellPhoneDB v5; Signaling by Glutamate; ligand-receptor
25. GRM8 (Metabotropic glutamate receptor 8): listed by CellPhoneDB v5; Signaling by Glutamate; ligand-receptor

Ligand: Glutamate (made or released through SLC17A8+GLS2)